# PGK1 (phosphoglycerate kinase 1)

Organism: Homo sapiens
Source: PhosphoSitePlus regulatory sites

Modified sites with a known effect (8):
- Y76 phosphorylation: GVPMPDKySLEPVAV | domain PGK | function: molecular association, regulation | process: cell growth, altered | other binding: RNA (disrupted) | note: binds to uPAR mRNA and regulates the uPAR expression induced by uPA treatment | PMID 19784757
- S203 phosphorylation: YFAKALEsPERPFLA | domain PGK | function: intracellular localization; protein conformation | process: carcinogenesis, induced | PMID 26942675; 31578148; 38402202
- K220 acetylation: GGAKVADkIQLINNM | domain PGK | function: protein stabilization; molecular association, regulation; enzymatic activity, inhibited; protein conformation | other binding: Other (disrupted) | note: disrupts binding to ADP; makes PGK1 unstable and loose conformation | PMID 26356530; 36455998
- T243 phosphorylation: IGGGMAFtFLKVLNN | domain PGK | function: protein stabilization; molecular association, regulation; protein conformation; enzymatic activity, altered | process: carcinogenesis, induced; cell growth, induced | protein binding: PDK1 (induced) | other binding: Other (disrupted) | note: disrupts binding to ATP; interaction increased by IL-6, and conditioned medium (CM) of THP-1 cells or M2 macrophages; makes PGK1 unstable and loose conformation | PMID 30029001; 36455998
- S256 phosphorylation: NNMEIGTsLFDEEGA | domain PGK | function: molecular association, regulation | process: carcinogenesis, induced; cell growth, induced | protein binding: CDC7 (induced) | PMID 30392930
- K323 acetylation: CGPESSKkYAEAVTR | domain PGK | function: protein stabilization; molecular association, regulation; protein conformation; enzymatic activity, induced | process: carcinogenesis, induced; cell growth, induced | other binding: Other (induced) | PMID 27774669; 36455998
- Y324 phosphorylation: GPESSKKyAEAVTRA | domain PGK | function: protein stabilization; molecular association, regulation; protein conformation; enzymatic activity, induced | process: carcinogenesis, induced; cell growth, induced; apoptosis, induced | other binding: Other (disrupted) | note: induce glycolytic activity of PGK1; disrupts binding to ATP; makes PGK1 unstable and loose conformation | PMID 31492635; 36455998
- K388 acetylation: AKWNTEDkVSHVSTG | domain PGK | function: molecular association, regulation | process: carcinogenesis, induced; autophagy, induced; cell growth, induced | protein binding: beclin 1 (induced) | PMID 28238651

Protein type: Carbohydrate Metabolism - glycolysis and gluconeogenesis; EC 2.7.2.3; KINASE; Kinase, other
UniProt: P00558
